KAT2B: pathway-derived functional interactions
Reactome functional interaction network. Organism: Homo sapiens.

KAT2B acts on [activation, catalysis] FOXO3.
KAT2B acts on [activation, same complex, shared input] GTF2A1, GTF2B, GTF3A, MYOD1, NCOA2, NR3C1, POLR2.
KAT2B acts on [activation] AR, MAPK3, MDM2, MEF2B, MEF2C, MEF2D, SMAD2, SMAD3, SMAD4, TP53, YY1.
KAT2B acts on [catalysis, same complex, shared input] TAF1A, TAF1B, TAF1C, TAF1D, TBP.
KAT2B acts on and is inhibited (-) by [activation, inhibition] HDAC1, PRMT6, SIN3A.
KAT2B acts on and is inhibited (-) by [catalysis, inhibition, same complex, shared input] H3-3A, H3C1, H3C15, H4C1.
KAT2B is acted on by [activation] MAPK14.
KAT2B is acted on by [expression control] CTCFL, ZBTB7A.
KAT2B is functionally linked, without direction, to [predicted, same complex, shared input] JUN.
KAT2B is functionally linked, without direction, to [same complex, same reaction, shared input] CREBBP, E2F1, EP300, MAML1, MAML2, MAML3, NCOA3, NOTCH3, RBPJ, TFDP1, TFDP2.
KAT2B is functionally linked, without direction, to [same complex, same reaction] ACTB.
KAT2B is functionally linked, without direction, to [same complex, shared input] ARID1A, ASH2L, ATF2, BAZ1B, CARM1, CCNC, CDK8, DDX21, DDX5, DEK, DKFZP761C0417, DPY30, DR1, ERCC6, ESR1, FOXA1, GATA1, GATA3, GTF2A2, IRF-1, IRF2, IRF3, IRF7, KAT14, KAT2A, KMT2A, KMT2B, KMT2C, KMT2D, MBIP, MYBBP1A, MYO1C, NCOA1, NOTCH1, NOTCH2, NOTCH4, POLR1A, POLR1B, POLR1C, POLR1D, POLR1E, POLR1F, POLR1G, POLR1H, POLR2E, POLR2F, POLR2H, POLR2K, POLR2L, PRMT1, RARA, RARB, RARG, RBBP5, RELA, RUNX3, RXRA, SETD1A, SF3B1, SGF29, SIRT1, SMARCA5, SMARCC2, SNW1, TADA2A, TADA3, TBX5, WDR5, WWTR1, YEATS2, ZFPM1, ZZZ3.
KAT2B is functionally linked, without direction, to [same complex] MYSM1.
KAT2B is functionally linked, without direction, to [same reaction] CCND1, E2F3, ELF3, FGFR1, GATA4, HIPK1, HIPK2, MSGN1, NKX2-5, TBXT, WNT3A.
KAT2B is inhibited by (-) [inhibition, same complex, shared input] CBFB, RUNX1.